Curated chemical-gene interactions, Comparative Toxicogenomics Database
Organism: Rattus norvegicus

Interactions in context:
- the compound inhibits the reaction [SLC22A8 protein results in increased uptake of estrone sulfate] (PMID 10224140)

Effects on cell and tissue processes:
- the compound results in decreased thyroid hormone transport, in Hepatocytes, Cell Line, Tumor (PMID 28119167)

Compound: Indocyanine Green (MeSH D007208)
